L-valine biosynthesis in Shewanella sediminis (strain HAW-EB3)

Class: Amino-acid biosynthesis

Sub-pathway: L-valine from pyruvate
Step 3 of 4: Dihydroxy-acid dehydratase, gene ilvD (Ssed_4162), UniProt A8G0Z3, EC 4.2.1.9
  (2R)-2,3-dihydroxy-3-methylbutanoate => 3-methyl-2-oxobutanoate + H2O [RHEA:24809]
  (2R,3R)-2,3-dihydroxy-3-methylpentanoate => (S)-3-methyl-2-oxopentanoate + H2O [RHEA:27694]
  Cofactors: [2Fe-2S] cluster, Mg(2+)
  Function: Functions in the biosynthesis of branched-chain amino acids. Catalyzes the dehydration of (2R,3R)-2,3-dihydroxy-3-methylpentanoate (2,3-dihydroxy-3-methylvalerate) into 2-oxo-3-methylpentanoate (2-oxo-3-methylvalerate) and of (2R)-2,3-dihydroxy-3-methylbutanoate (2,3-dihydroxyisovalerate) into 2-oxo-3-methylbutanoate (2-oxoisovalerate), the penultimate precursor to L-isoleucine and L-valine, respectively.
  Evidence for the pathway: by sequence model
